Pathway figure: Mesolimbic dopamine signaling during reward seeking and following chronic cannabinoid exposure
Paper: Cannabinoid modulation of drug reward and the implications of marijuana legalization. Dan P. Covey, et al. Brain Res. ;1628(0 0):233-243. PMC4442758, F1

Caption: Mesolimbic dopamine signaling during reward seeking and following chronic cannabinoid exposure. (A) Exposure to reward-related stimuli promotes (1) burst firing of dopamine neurons driven by ionotropic glutamate receptor (iGluR) binding. Ca2+ influx via voltage-gated calcium channels (VGCCs) and group 1 metabotropic glutamate receptor (mGluR1/5) binding promotes the enzymatic synthesis of 2-AG from diacylglycerol (DAG). Retrograde 2-AG release disinhibits dopamine neurons via CB1 receptor binding to presynaptic GABAA receptors. (2) Burst firing elicits phasic dopamine release in the NAc onto indirect pathway medium spiny neurons (iMSNs) and direct pathway MSNs (dMSNs). D2 receptor binding inhibits iMSNs via Gi/o inhibition of cAMP/PKA pathway. (3) 2-AG and anandamide (AEA) mobilization in the NAc is also mediated by mGluR1/5 and VGCCs (not shown). D2 receptor binding supports eCB mobilization by inhibiting adenosine A2A receptor inhibition of eCB release (not shown; Lerner et al., 2010). CB1 receptor binding on presynaptic glutamate terminals suppresses iMSN excitatory drive to further inhibit indirect pathway function and avoidance behavior. (3) Phasic dopamine release binds Gs-coupled D1 receptors to activate the cAMP/PKA pathway and depolarize dMSNs. Work showing eCB-LTD is preferential to iMSNs () permits excitatory drive onto dMSNs to support direct pathway function and reward seeking. (B) Following chronic, high dose cannabinoid exposure, (1) dopamine neurons become inhibited due to CB1 receptor desensitization on presynaptic GABA terminals, and LTD at glutamate synapses. (2) Reduced dopamine release decreases D1-mediated activation of dMSNs and reduces direct pathway activation of reward seeking. (3) CB1 desensitization reduces eCB-LTD and enhances excitatory drive onto iMSNs, increasing indirect pathway function and avoidance behavior.
